Organism: Sulfolobus islandicus Y.N.15.51
Source: RegPrecise 3
Regulator type: Transcription factor
Regulation mode: repressor
Size: 3 genes in 3 operons
Method: comparative genomics reconstruction; positions are relative to the first gene's start codon

Regulated operons:
Operon thi4
  Site: TATAAAAGTTAATTTATAAG at -41 (score 5.7)
  thi4 (YN1551_1140): Thiazole biosynthetic enzyme Thi4
Operon tenA
  Site: CTTATAAAATGATTTATAAT at -41 (score 5.5)
  tenA (YN1551_2613): Thiaminase
Operon thiT
  Site: AAAATAAGTGACTTTATAAG at -42 (score 5.3)
  thiT (YN1551_2514): Predicted thiamin transporter ThiT

Regulon: ThiR regulon
Biological process: Thiamine transport; Thiamine biosynthesis
Effector: Thiamine phosphate
Regulator family: [Other]
Regulator locus tag: YN1551_1174
Regulog: ThiR - Sulfolobales
